Network and pathway analysis for SLC2A1-related genes
Translating spatial transcriptomic signatures in adenosquamous carcinoma into bulk prognostic biomarkers in lung adenocarcinoma: a bottom-up approach. Keiichi Hatakeyama, et al. NPJ Precis Oncol. 2026;10(NA). PMC12929729, F6

A Gene association network from GeneMANIA (left) and protein–protein interaction network from STRING (right) for genes related to SLC2A1. Of the 39 tumor-specific genes, 23 were connected in these networks. Edges indicate known or predicted interactions; edges directly linked to SLC2A1 are red. Molecules were clustered using MCODE in Cytoscape, and colored accordingly: Cluster 1 (green), Cluster 2 (blue), Cluster 3 (red), Unclustered (light blue). B KEGG signaling pathways enriched among SLC2A1-related genes, identified by GeneMANIA and STRING, and analyzed using g:Profiler. This pathway analysis is based on the 23 SLC2A1-related genes connected in the GeneMANIA/STRING networks shown in (A). C Gene coexpression networks of SLC2A1-related genes based on biweight midcorrelation (bicor) in ADC, TTF-1⁻/p40⁻, and SCC subtypes. These coexpression networks are based on the 23 SLC2A1-related genes identified in (A). Networks were constructed based on single-cell gene expression data. Node size represents gene expression, and edge color indicates the strength and direction of bicor. Magenta-colored genes indicate those commonly coexpressed in subgroups exhibiting squamous epithelial features (TTF-1⁻/p40⁻ and SCC)

Possible Homo sapiens genes, matched automatically to the figure's text: FASN, LGALS3BP, BAIAP2L1, MUC1, ITGB4, EHF, ERBB3, MDM2, ERBB2, CDH1, YAP1, CTNNB1, NFKB1, TFRC, CCND1, SOX9, TACSTD2, MACC1, CTTN, MYO6, TTF1, SEMA3C
